Glutamate-gated chloride channel activation leading to neurotransmission inhibition associated mortality
Adverse outcome pathway 161, AOP-Wiki. Short name: GluCl activation leading to mortality

Events in order:
1. Molecular initiating event: Activation, Glutamate-gated chloride channels [molecular level]
2. Key event: Increased, Chloride conductance [cellular level]
3. Key event: Increased, Neuronal synaptic inhibition [cellular level]
4. Key event: Increased, Inhibitory postsynaptic potential [cellular level]
5. Key event: Induction, pharyngeal muscle paralysis [tissue level]
6. Key event: Inhibition, Feeding [individual level]
7. Adverse outcome: Increased Mortality [population level]

Causal links:
- Activation, Glutamate-gated chloride channels leads to Increased, Chloride conductance (adjacent)
- Increased, Chloride conductance leads to Increased, Neuronal synaptic inhibition (adjacent)
- Increased, Neuronal synaptic inhibition leads to Increased, Inhibitory postsynaptic potential (adjacent)
- Increased, Inhibitory postsynaptic potential leads to Induction, pharyngeal muscle paralysis (adjacent)
- Induction, pharyngeal muscle paralysis leads to Inhibition, Feeding (adjacent)
- Inhibition, Feeding leads to Increased Mortality (adjacent)

Prototypical stressors: Emamectin benzoate (CAS 155569-91-8)

Taxa (evidence): nematode, Daphnia magna

Regulatory relevance (Increased Mortality):
Increased mortality is one of the most common regulatory assessment endpoints, along with reduced growth and reduced reproduction.